# chromatin complexes subunit BAP18
KEGG ortholog K23406
Symbol: BAP18

## Pathways
- ATP-dependent chromatin remodeling (map03082)

## Functional classification
- KEGG Orthology (KO) > Brite Hierarchies > Protein families: genetic information processing > Chromosome and associated proteins
- Chromosome and associated proteins > Eukaryotic type > Chromatin remodeling factors > NuRF complex

## Genes in model organisms
- Homo sapiens (human): BACC1
- Mus musculus (house mouse): Bacc1
- Drosophila melanogaster (fruit fly): CG33695
- Caenorhabditis elegans (nematode): Y43F8C.6
- Rattus norvegicus (rat): Bacc1
- Danio rerio (zebrafish): zgc:92664, bacc1

## References
- Vermeulen M et al. Quantitative interaction proteomics and genome-wide profiling of epigenetic histone marks and their readers. Cell 142:967-80 (2010) PMID:20850016
